Organism: Mus musculus
Source: TRRUST v2
Content: regulatory links found by sentence-based text mining and checked by hand

Activated targets (1):
- Cd36 (CD36 molecule): PMID 10787429

Transcription factor: Csf1 (colony stimulating factor 1 (macrophage))
